Reaction: 1,2-Diacyl-sn-glycerol(16:1(9Z)/14:0) + Phosphatidylcholine(18:1(9Z)/16:1(9Z)) = 1-18:1(9Z)-2-lysophosphatidylcholine + Triacylglycerol (16:1(9Z)/14:0/16:1(9Z))
Not balanced or not checked.
Compounds:
- 1,2-Diacyl-sn-glycerol(16:1(9Z)/14:0) (MNXM1091519; biggM:12dgr1619Z140)
- Phosphatidylcholine(18:1(9Z)/16:1(9Z)) (MNXM1093764; biggM:pc1819Z1619Z)
- 1-18:1(9Z)-2-lysophosphatidylcholine (MNXM1091652; biggM:1agpc181)
- Triacylglycerol (16:1(9Z)/14:0/16:1(9Z)) (MNXM1094187; biggM:tag1619Z1401619Z)

The same reaction in each source database:
- BiGG: 1-18:1(9Z)-2-lysophosphatidylcholine + Triacylglycerol (16:1(9Z)/14:0/16:1(9Z)) = 1,2-Diacyl-sn-glycerol(16:1(9Z)/14:0) + Phosphatidylcholine(18:1(9Z)/16:1(9Z))

Names: Phospholipid: diacylglycerol acyltransferase (16:1(9Z)/14:0/16:1(9Z))

Source identifiers: BiGG PLDAGAT_HDE_MYRS_HDE_PC_5_c
MetaNetX MNXR161424
